A lipid-related gene of Rattus norvegicus (LIPID MAPS Proteome Database).

Similarity: Belongs to the nuclear hormone receptor family
Similarity: Contains nuclear receptor DNA-binding domain
GO function: sequence-specific DNA binding (IEA); sequence-specific DNA binding transcription factor activity (IEA); steroid hormone receptor activity (IEA); zinc ion binding (IEA)
GO process: transcription, DNA-templated (IEA)
GO component: nucleus (IEA)
Domains: Nuclear hormone receptor, ligand-binding; Nuclear hormone receptor, ligand-binding, core; Steroid hormone receptor; Zinc finger, NHR/GATA-type; Zinc finger, nuclear hormone receptor-type

The entry described above is Nr2e1, nuclear receptor subfamily 2, group E, member 1 (Rattus norvegicus).